# cytochrome c oxidase subunit 2
KEGG ortholog K02261
Symbol: COX2

[Pathways]
Oxidative phosphorylation (map00190)
Metabolic pathways (map01100)
Cardiac muscle contraction (map04260)
Thermogenesis (map04714)
Non-alcoholic fatty liver disease (map04932)
Alzheimer disease (map05010)
Parkinson disease (map05012)
Amyotrophic lateral sclerosis (map05014)
Huntington disease (map05016)
Prion disease (map05020)
Pathways of neurodegeneration - multiple diseases (map05022)
Chemical carcinogenesis - reactive oxygen species (map05208)
Diabetic cardiomyopathy (map05415)

[Modules]
Cytochrome c oxidase (M00154)

[Diseases]
Cytochrome c oxidase (COX) deficiency (H01368)

[Functional classification]
KEGG Orthology (KO) > Brite Hierarchies > Protein families: genetic information processing > Mitochondrial biogenesis
Mitochondrial biogenesis > Mitochondrial DNA transcription, translation, and replication factors > Mitochondrial DNA-encoded proteins > Cytochrome c oxidase

[Genes in model organisms]
Homo sapiens (human): MT-CO2
Mus musculus (house mouse): mt-Co2
Drosophila melanogaster (fruit fly): COX2
Caenorhabditis elegans (nematode): COX2
Saccharomyces cerevisiae (budding yeast): COX2
Arabidopsis thaliana (thale cress): cox2
Rattus norvegicus (rat): mt-Co2
Danio rerio (zebrafish): mt-co2
Schizosaccharomyces pombe (fission yeast): cox2
Oryza sativa japonica (Japanese rice): cox2

[Cross-references]
COG: COG1622
TC: 3.D.4.11 3.D.4.7 3.D.4.8

[References]
Rahman S et al. A missense mutation of cytochrome oxidase subunit II causes defective assembly and myopathy. Am J Hum Genet 65:1030-9 (1999) doi:10.1086/302590
